A KEGG ortholog group

## Reactions catalysed
* Copal-8-ol diphosphate <=> Geranylgeranyl diphosphate + H2O (R09967)
* Copal-8-ol diphosphate <=> cis-Abienol + Diphosphate (R10276)

## Pathways
* Diterpenoid biosynthesis (map00904)
* Biosynthesis of secondary metabolites (map01110)

## Functional classification
* Enzymes > 4. Lyases > 4.2  Carbon-oxygen lyases > 4.2.1  Hydro-lyases > 4.2.1.133  copal-8-ol diphosphate hydratase
* Enzymes > 4. Lyases > 4.2  Carbon-oxygen lyases > 4.2.3  Acting on phosphates > 4.2.3.140  cis-abienol synthase

The ortholog described above: copal-8-ol diphosphate hydratase / cis-abienol synthase
KEGG ortholog K20518
Symbol: CAS
EC: 4.2.1.133, 4.2.3.140

## References
* Zerbe P et al. Bifunctional cis-abienol synthase from Abies balsamea discovered by transcriptome sequencing and its implications for diterpenoid fragrance production. J Biol Chem 287:12121-31 (2012) doi:10.1074/jbc.M111.317669
